Pathway: tRNA modification
Organism: Edwardsiella ictaluri (strain 93-146)

Class: tRNA modification

Member: Sulfur carrier protein TusA, gene tusA (NT01EI_0022), UniProt C5B9A2
  Location: Cytoplasm
  Function: Sulfur carrier protein involved in sulfur trafficking in the cell. Part of a sulfur-relay system required for 2-thiolation during synthesis of 2-thiouridine of the modified wobble base 5-methylaminomethyl-2-thiouridine (mnm(5)s(2)U) in tRNA. Interacts with IscS and stimulates its cysteine desulfurase activity. Accepts an activated sulfur from IscS, which is then transferred to TusD, and thus determines the direction of sulfur flow from IscS to 2-thiouridine formation. Also appears to be involved in sulfur transfer for the biosynthesis of molybdopterin.
  Evidence for the pathway: by sequence model
